Organism: Bacillus subtilis 168
Source: DBTBS 4.1

Genes
Genes Synonyms Direction Genome position Function COG ID
relA
- 2820529..2822733 COG0317TK
yrvI
- 2820077..2820475 COG1490J

Operon evidence: Genome analysis
Reference: Wendrich TM & Marahiel MA (1997)

Promoters

Binding factor Regulation Location Absolute position Binding seq.(cis-element) Experimental evidence
SigB Promoter -40:+4 2822803..2822846 TTTGCATTTATTTTATATAATATTTGGCTATTTGAACTTCTGCT Wendrich TM, et al. (1997): PE

Terminator

Terminator sequence Absolute position Position from stop codon Free energy [kcal/mol] Downstream of
AAAAAGCTGCCAAAAGGCAGCTTTTTTTATTGGAAG
     >>>>>>    <<<<<<
2820056..2820071
6..21
-12.2
yrvI

Regulated operon: relA-yrvI
